EC 5.3.99.3: prostaglandin-E synthase (BRENDA) (part 1 of 7)
Reaction: (13E)-(15S)-15-hydroxy-9-oxoprosta-10,13-dienoate = (13E)-(15S)-15-hydroxy-9-oxoprosta-11,13-dienoate
Class: Isomerases > Intramolecular oxidoreductases > Other intramolecular oxidoreductases
Synonyms: Isomerase, prostaglandin R2 E-, Prostaglandin-H2 E-isomerase, Prostaglandin E synthase, endoperoxide isomerase, Prostaglandin R-prostaglandin E isomerase, Prostaglandin endoperoxide E isomerase, PGE isomerase, PGH-PGE isomerase, PGE2 isomerase, Prostaglandin endoperoxide E2 isomerase, Prostaglandin H-E isomerase, Prostaglandin H-prostaglandin E isomerase, Prostaglandin E2 isomerase, Prostaglandin endoperoxide-E isomerase, PGH2/PGE2 isomerase, p23, PGE, prostagandin-E synthetase, PGE synthase, microsomal prostaglandin E synthase-1, mPGES-1, mPGES, prostaglandin E2 synthase, PGE2, CPGES, MPGES1, prostaglandin E synthase-1, prostaglandin E2 synthase-I, prostaglandin E synthase 1, PGES, mPGES-2, PGE synthase-1, PGES-1, prostaglandin E synthase type 2, MPGES2, membrane-associated PGE2 synthase, membrane-associated prostaglandin E(2) synthase-2, membrane-associated prostaglandin E(2) synthase-1, cytosolic prostaglandin E(2) synthase-2, microsomal prostaglandin E(2) synthase-1, cytosolic prostaglandin E(2) synthase, microsomal prostaglandin E(2) synthase-2, microsomal prostaglandin E synthase type 2, microsomal prostaglandin E synthase 1, microsomal PGE2 synthase-1, PTGES, microsomal prostaglandin E synthase type 1, microsomal prostaglandin E2 synthase-1, microsomal PGE2 synthase, prostaglandin-E synthase, prostaglandin synthase-1, microsomal prostaglandin synthase-1, microsomal PG synthase-1, microsomal prostaglandin E synthase-2, microsomal prostaglandin-E synthase-1, microsomal PGE synthase-1, prostaglandin E synthase-2, mPGE synthase-2, cytosolic prostaglandin E synthase, microsomal prostaglandin E synthase type-2, microsomal prostaglandin E synthase, prostaglandin E2 synthase-1, membrane-associated prostaglandin E synthase-2, PGES-2, microsomal prostaglandin E2 synthase 1, PGE2 synthase, microsomal prostaglandin E2 synthase type 1, cPGES/p23, PGE2-synthase
BRENDA pathways: arachidonic acid metabolism
KEGG pathways: Arachidonic acid metabolism
MetaCyc pathways: C20 prostanoid biosynthesis; arachidonate metabolites biosynthesis; di-homo-gamma-linolenate metabolites biosynthesis; icosapentaenoate metabolites biosynthesis

Tanaka, Y.; Ward, S.L.; Smith, W.L. Immunochemical and kinetic evidence for two different prostaglandin H-prostaglandin E isomerases in sheep vesicular gland microsomes (1987), J. Biol. Chem., 262, 1374-1381.
Organisms: Ovis aries
Protein: at least 2 different proteins with PGE-PGH isomerase activity: IgG1(hei-7)-reactive protein and IgG1(hei-26)-reactive protein
Substrates and products: Prostaglandin H2 -> Prostaglandin E2 (i.e. 15-hydroxy-9alpha,11alpha-peroxidoprosta-5,13-dienoic acid)
Activators (+): GSH (dependent on); GSH (concentrations below 0.5 mM are required for maximal activity of IgG1(hei-26)-reactive protein); GSH (2 mM required for maximal activity of IgG1(hei-7)-reactive protein)
KM: 0.04 mM for prostaglandin H2 (IgG1(hei-7)-reactive protein); 0.15 mM for prostaglandin H2 (IgG1(hei-26)-reactive protein)
Localisation: microsome (at least 2 different proteins with PGE-PGH isomerase activity)
Source tissue: epithelium (at least 2 different proteins with PGE-PGH isomerase activity); epithelium (epithelium cells)
Subunits: x * 17500, IgG1(hei-7)-reactive protein, SDS-PAGE; x * 180000, IgG1(hei-26)-reactive protein, SDS-PAGE
Molecular weight: 17500 Da (x * 17500, IgG1(hei-7)-reactive protein, SDS-PAGE); 180000 Da (x * 180000, IgG1(hei-26)-reactive protein, SDS-PAGE)
pH optimum: 6.2 (IgG1(hei-26)-reactive protein); 6.5-7.5 (IgG1(hei-7)-reactive protein)

McNamara, D.B.; Hussey, J.L.; Kerstein, M.D.; Rosenson, R.S.; Hyman, A.L.; Kadowitz, P.J. Modulation of prostacyclin synthetase and unmasking of PGE2 isomerase in bovine coronary arterial microsomes (1984), Biochem. Biophys. Res. Commun., 118, 33-39.
Organisms: Bos taurus, Canis lupus familiaris, Homo sapiens, Ovis aries
Substrates and products: Prostaglandin H2 -> Prostaglandin E2 (i.e. 15-hydroxy-9alpha,11alpha-peroxidoprosta-5,13-dienoic acid) [Bos taurus, Ovis aries]
Activators (+): dithiothreitol (activates) [Homo sapiens, Bos taurus, Ovis aries, Canis lupus familiaris]; GSH (activates) [Homo sapiens, Bos taurus, Ovis aries, Canis lupus familiaris]
Localisation: microsome [Bos taurus, Ovis aries]
Source tissue: coronary artery [Bos taurus]

Moonen, P.; Buytenhek, M.; Nugteren, D.H. Purification of PGH-PGE isomerase from sheep vesicular glands (1982), Methods Enzymol., 86, 84-91.
Organisms: Ovis aries
Substrates and products: Prostaglandin H2 -> Prostaglandin E2 (i.e. 15-hydroxy-9alpha,11alpha-peroxidoprosta-5,13-dienoic acid)
Activators (+): GSH (dependent on)
Inhibitors (-): NEM; p-hydroxymercuribenzoate
Source tissue: epithelium
pH optimum: 5.5-7
Thermal stability: half-life: 20 h
Storage: -80°C, stable

Ogino, N.; Miyamoto, T.; Yamamoto, S.; Hayaishi, O. Prostaglandin endoperoxide E isomerase from bovine vesicular gland microsomes, a glutathione-requiring enzyme (1977), J. Biol. Chem., 252, 890-895.
Organisms: Bos taurus
Substrates and products: Prostaglandin G1 -> 15-Hydroperoxy-prostaglandin E1 (at 50% of the activity relative to prostaglandin H; product: major product); prostaglandin G2 -> 15-hydroperoxy-prostaglandin E2 (at 50% of the activity relative to prostaglandin H; product: major product); Prostaglandin H1 -> Prostaglandin E1 (ir); Prostaglandin H1 -> Prostaglandin E1 (i.e. 15-hydroxy-9alpha,11alpha-peroxidoprosta-13-enoic acid); Prostaglandin H2 -> Prostaglandin E2 (i.e. 15-hydroxy-9alpha,11alpha-peroxidoprosta-5,13-dienoic acid)
Activators (+): GSH (dependent on)
Inhibitors (-): Bis(3-carboxy-4-nitrophenyl)disulfide; HgCl2; iodoacetamide; iodoacetic acid; Iodosobenzoic acid; NEM; PCMB
KM: 0.01 mM for Prostaglandin H1; 0.05 mM for Prostaglandin G1
Specific activity: 1.6 µmol/min/mg (prostaglandin H1); 1.8 µmol/min/mg (prostaglandin H2)
Localisation: microsome
pH optimum: 7-8
pH range: 5.5-9.5 (almost inactive below pH 5.5 and above pH 9.5)
pH stability: 7-8 (pH-range of highest stability, 35°C, 7.5 min, either in presence or absence of glutathione)
Thermal stability: thiol compounds, glutathione, dithiothreitol, 2-mercaptoethanol or cysteine markedly protect from thermal inactivation; 25 °C (pH 8.0, 0.1 M potassium phosphate buffer, half-life: 30 min)
Stability: thiol compounds, glutathione, dithiothreitol, 2-mercaptoethanol or Cys markedly protect from thermal inactivation
Storage: -20°C, 1 mM glutathione, pH 7.0, completely inactivated after a few weeks; -70°C, 1 mM glutathione, pH 7.0, stable for at least several months

Kelner, M.J.; Uglik, S.F. Mechanism of prostaglandin E2 release and increase in PGH2/PGE2 isomerase activity by PDGF: involvement of nitric oxide (1994), Arch. Biochem. Biophys., 321, 240-243.
Organisms: Homo sapiens
Source tissue: embryonic fibroblast cell line

Shalinsky, D.R.; McNamara, D.B.; Agrawal, K.C. Inhibition of GSH-dependent PGH2 isomerase in mammary adenocarcinoma cells by allicin (1989), Prostaglandins, 37, 135-148.
Organisms: Mus musculus
Inhibitors (-): Diallyl disulfide-oxide i.e. allicin
Source tissue: adenocarcinoma cell

Kelner, M.J.; Uglik, S.F. PDGF-induces the glutathione-dependent enzyme PGH2/PGE2 isomerase in NIH3T3 and pEJ transformed fibroblasts (1994), Biochem. Biophys. Res. Commun., 198, 298-303.
Organisms: Homo sapiens
Natural substrates and products: platelet-derived growth factor-induced increase in enzyme activity occurs within min after exposure to the growth factor
Source tissue: embryonic fibroblast cell line; fibroblast (pEJ-ras transformed)

Matsumoto, H.; Naraba, H.; Murakami, M.; Kudo, I.; Yamaki, K.; Ueno, A.; Oh-ishi, S. Concordant induction of prostaglandin E2 synthase with cyclooxygenase-2 leads to preferred production of prostaglandin E2 over thromboxane and prostaglandin D2 in lipopolysaccharide-stimulated rat peritoneal macrophages (1997), Biochem. Biophys. Res. Commun., 230, 110-114.
Organisms: Rattus norvegicus
Natural substrates and products: concordant induction of terminal prostaglandin E2 synthase with cyclooxygenase-2 leads to the preferred production of prostaglandin E2 over thromboxane B2 and prostaglandin D2, by lipopolysaccharide-stimulated macrophages
Source tissue: peritoneal macrophage

Watanabe, K.; Kurihara, K.; Tokunaga, Y.; Hayaishi, O. Two types of microsomal prostaglandin E synthase: glutathione-dependent and -independent prostaglandin E synthases (1997), Biochem. Biophys. Res. Commun., 235, 148-152.
Organisms: Rattus norvegicus
Substrates and products: Prostaglandin H2 -> Prostaglandin E2 (i.e. 15-hydroxy-9alpha,11alpha-peroxidoprosta-5,13-dienoic acid)
Activators (+): GSH (two different types of prostaglandin E synthase: 1. GSH-dependent enzyme, 2. GSH-independent enzyme. The genitally organs, especially the deferent duct have mainly GSH-dependent prostaglandin E synthase activity. Heart, spleen and uterus have only the GSH-independent activity. In absence of reduced glutathione the enzyme from deferent duct shows only 3% of the activity in presence of reduced glutathione)
KM: 0.0257 mM for prostaglandin H2 (GSH-dependent enzyme from deferent duct); 0.0826 mM for prostaglandin H2 (GSH-independent enzyme from heart)
Localisation: microsome
Source tissue: adrenal gland; brain; caput epididymis; cauda epididymis; cecum; coagulating gland; heart; kidney (highest activity of nongenital organs); large intestine; lung; ovary; small intestine; spleen; stomach; testis; thymus; uterus; vas deferens (and other genital accessory organs)
pH optimum: 6-7 (GSH-dependent enzyme from deferent duct); 6-8 (GSH-independent enzyme from heart)
pH range: 5-10 (pH 5: about 75% of maximal activity, pH 10: about 70% of maximal activity, GSH-dependent enzyme from deferent duct); 5-12 (pH 5: about 60% of maximal activity, pH 9: about 75% of maximal activity, pH 12: about 90% of maximal activity, GSH-independent enzyme from heart)

Meyer, D.J.; Muimo, R.; Thomas, M.; Coates, D.; Isaac, R.E. Purification and characterization of prostaglandin-H E-isomerase, a sigma-class glutathione S-transferase, from Ascaridia galli (1996), Biochem. J., 313, 223-227.
Organisms: Ascaridia galli, Rattus norvegicus
Natural substrates and products: Prostaglandin H -> ? (involved in prostaglandin synthesis, which in the case of prostaglandin E is likely to be associated with the subversion or suppression of host immunity) [Ascaridia galli]
Inhibitors (-): Indocyanine green [Ascaridia galli, Rattus norvegicus]
Specific activity: 2 µmol/min/mg [Ascaridia galli]
Source tissue: spleen [Rattus norvegicus]
Subunits: 8 different subunits detected by SDS-PAGE, activity resides mainly in subunit H, MW 25700 [Ascaridia galli]

Han, R.; Tsui, S.; Smith, T.J. Up-regulation of prostaglandin E2 synthesis by interleukin-1b in human orbital fibroblasts involves coordinate induction of prostaglandin-endoperoxide H synthase-2 and glutathione-dependent prostaglandin E2 synthase expression (2002), J. Biol. Chem., 277, 16355-16364.
Organisms: Homo sapiens
Protein: mPGES expression is induced by interleukin-1beta
Substrates and products: (5Z,13E)-(15S)-9alpha,11alpha-epidioxy-15-hydroxyprosta-5,13-dienoate + GSH -> (5Z,13E)-(15S)-11alpha,15-dihydroxyprosta-5,13-dienoate + GSSG (i.e. prostaglandin H2; product: i.e. prostaglandin E2)
Cofactors: glutathione
Localisation: microsome
Names used: mPGES

Thoren, S.; Weinander, R.; Saha, S.; Jegerschoeld, C.; Pettersson, P.L.; Samuelsson, B.; Hebert, H.; Hamberg, M.; Morgenstern, R.; Jakobsson, P.J. Human microsomal prostaglandin E synthase-1: purification, functional characterization, and projection structure determination (2003), J. Biol. Chem., 278, 22199-22209.
Organisms: Homo sapiens
Substrates and products: (5Z,13E)-(15S)-9a,11a-epidioxy-15-hydroxyprosta-5,13-dienoate + GSH -> (5Z,13E)-(15S)-11a,15-dihydroxyprosta-5,13-dienoate + GSSG (i.e. prostaglandin H2; product: i.e. prostaglandin E2); 1-chloro-2,4-dinitrobenzene + GSH -> ? (glutathione S-transferase activity); 15-hydroperoxy-prostaglandin E2 + GSH -> prostaglandin E2 + GSSG; 5-hydroperoxyeicosatetraenoic acid + 2 GSH -> 5-hydroxyeicosatetraenoic acid + GSSG + H2O; cumene hydroperoxide + 2 GSH -> cumene hydroxide + GSSG + H2O; prostaglandin G2 + GSH -> 15-hydroperoxy-prostaglandine E2 + GSSG
KM: 0.16 mM for (5Z,13E)-(15S)-9alpha,11alpha-epidioxy-15-hydroxyprosta-5,13-dienoate; 0.16 mM for prostaglandin G2; 0.71 mM for glutathione
kcat: 21 s-1 for glutathione; 50 s-1 for (5Z,13E)-(15S)-9alpha,11alpha-epidioxy-15-hydroxyprosta-5,13-dienoate; 75 s-1 for prostaglandine G2
Specific activity: 0.04 µmol/min/mg (substrate 15-hydroperoxy-prostaglandin E2); 0.043 µmol/min/mg (substrate 5-hydroperoxyeicostetraenoic); 0.17 µmol/min/mg (substrate cumene hydroperoxide); 0.81 µmol/min/mg (substrate 1-chloro-2,4-dinitrobenzene); 120 µmol/min/mg (substrate (5Z,13E)-(15S)-9a,11a-epidioxy-15-hydroxyprosta-5,13-dienoate); 190 µmol/min/mg (substrate prostaglandin G2)
Localisation: microsome
Subunits: x * 17500, SDS-PAGE
Molecular weight: 17500 Da (x * 17500, SDS-PAGE)
Stability: activity in solubilized membranes remains stable for a prolonged time in the presence of reduced glutathione and glycerol; resistant to freeze-thawing
Storage: -20°C, 6 months, no loss of activity; 4°C, solubilized membranes, 10 d, 50% loss of activity; 4°C, solubilized membranes, 24 h, 30% loss of activity
Cloning: expression of histidine-tagged mPGES-1 in Escherichia coli
Purification: recombinant His-tagged mPGES-1, hydroxyapatite, Ni2+-affinity chromatography
Names used: mPGES-1

Jakobsson, P.J.; Thoren, S.; Morgenstern, R.; Samuelsson, B. Identification of human prostaglandin E synthase: a microsomal, glutathione-dependent, inducible enzyme, constituting a potential novel drug target (1999), Proc. Natl. Acad. Sci. USA, 96, 7220-7225.
Organisms: Homo sapiens
Protein: PTGES (O14684)
Substrates and products: (5Z,13E)-(15S)-9alpha,11alpha-epidioxy-15-hydroxyprosta-5,13-dienoate + GSH -> (5Z,13E)-(15S)-11alpha,15-dihydroxyprosta-5,13-dienoate + GSSG (i.e. prostaglandin H2; product: i.e. prostaglandin E2)
Localisation: membrane
Cloning: expression in Escherichia coli
Names used: PGE synthase

Ouellet, M.; Falgueyret, J.P.; Ear, P.H.; Pen, A.; Mancini, J.A.; Riendeau, D.; David Percival, M. Purification and characterization of recombinant microsomal prostaglandin E synthase-1 (2002), Protein Expr. Purif., 26, 489-495.
Organisms: Homo sapiens
Protein: PTGES (O14684)
Substrates and products: (5Z,13E)-(15S)-9alpha,11alpha-epidioxy-15-hydroxyprosta-5,13-dienoate + reduced glutathione -> (5Z,13E)-(15S)-11alpha,15-dihydroxyprosta-5,13-dienoate + oxidized glutathione (i.e. prostaglandin H2; product: i.e. prostaglandin E2)
Cofactors: glutathione
Activators (+): captoprylsulfobetaine (10 mM, 2.6fold activation); diheptanoylphosphatidylcholine (2.2 mM, 4.8fold activation); n-dodecylmaltoside (0.3 mM, 5fold activation); n-octylglucoside (34 mM, 3.3fold activation); Triton X-100 (5 mM, 4.6fold activation)
Inhibitors (-): MK-0886 (0.002 mM, 50% inhibition)
KM: 0.014 mM for (5Z,13E)-(15S)-9alpha,11alpha-epidioxy-15-hydroxyprosta-5,13-dienoate; 0.1 mM for (5Z,13E)-(15S)-9alpha,11alpha-epidioxy-15-hydroxyprosta-5,13-dienoate (in the presence of 0.3 mM dodecylmaltoside); 0.6 mM for glutathione (in the presence of 0.3 mM dodecylmaltoside); 0.75 mM for glutathione
kcat: 7 s-1 for (5Z,13E)-(15S)-9alpha,11alpha-epidioxy-15-hydroxyprosta-5,13-dienoate (dodecylmaltoside activated)
Specific activity: 4 µmol/min/mg
Localisation: integral to membrane
Subunits: x * 17000, SDS-PAGE
Molecular weight: 17000 Da (x * 17000, SDS-PAGE)
Cloning: expression in Sf9 insect cells
Purification: detergent, hydroxyapatite column
Names used: microsomal prostaglandin E synthase-1; mPGES-1

Vazquez-Tello, A.; Fan, L.; Hou, X.; Joyal, J.S.; Mancini, J.A.; Quiniou, C.; Clyman, R.I.; Gobeil, F.Jr.; Varma, D.R.; Chemtob, S. Intracellular-specific colocalization of prostaglandin E2 synthases and cyclooxygenases in the brain (2004), Am. J. Physiol., 287, R1155-R1163.
Organisms: Homo sapiens, Rattus norvegicus, Sus scrofa
Natural substrates and products: (5Z,13E)-(15S)-9alpha,11alpha-epidioxy-15-hydroxyprosta-5,13-dienoate -> (5Z,13E)-(15S)-11alpha,15-dihydroxy-9-oxoprosta-5,13-dienoate [Homo sapiens, Rattus norvegicus, Sus scrofa]
Substrates and products: Prostaglandin H2 -> Prostaglandin E2 [Homo sapiens, Rattus norvegicus, Sus scrofa]
Activators (+): glutathione [Rattus norvegicus, Sus scrofa]
Inhibitors (-): MK 886 (inhibits microsomal PGE2) [Rattus norvegicus, Sus scrofa]
Localisation: cytosol [Rattus norvegicus, Sus scrofa]; microsome [Rattus norvegicus, Sus scrofa]; nucleus [Sus scrofa]
Source tissue: brain [Rattus norvegicus, Sus scrofa]
Variants: C-delta-35 (35-amino acid COOH-terminal deletion, diminishes association of the enzyme with membranes) [Rattus norvegicus, Sus scrofa]; C58K (diminishes association of the enzyme with membranes) [Rattus norvegicus, Sus scrofa]
Names used: PGE [Homo sapiens]; PGE2 [Rattus norvegicus, Sus scrofa]; Prostaglandin E synthase [Homo sapiens]; prostaglandin E2 synthase [Rattus norvegicus, Sus scrofa]

Giannico, G.; Mendez, M.; LaPointe, M.C. Regulation of the membrane-localized prostaglandin E synthases mPGES-1 and mPGES-2 in cardiac myocytes and fibroblasts (2005), Am. J. Physiol., 288, H165-H174.
Organisms: Rattus norvegicus
Protein: Sprague-Dawley rat
Substrates and products: Prostaglandin H2 -> Prostaglandin E2
Activators (+): glutathione
Source tissue: cardiac myocyte (colocalized with cyclooxygenase-2); fibroblast (colocalized with cyclooxygenase-2)
Molecular weight: 16000 Da (SDS-PAGE); 33000 Da (SDS-PAGE)
Names used: mPGES-1; mPGES-2; Prostaglandin E synthase

Pini, B.; Grosser, T.; Lawson, J.A.; Price, T.S.; Pack, M.A.; FitzGerald, G.A. Prostaglandin E Synthases in Zebrafish (2005), Arterioscler. Thromb. Vasc. Biol., 25, 315-320.
Organisms: Danio rerio
Protein: Q5IHX6, ptges (Q5IHX7) (Q5IHX6: zebrafish; ptges (Q5IHX7): zebrafish)
Substrates and products: Prostaglandin H2 -> Prostaglandin E2
Localisation: cytosol; microsome
Source tissue: inner ear; intestine; pharynx (at 24 h after fertilization, endothelial cells of the pharyngeal arch vasculature); pronephron
Application: medicine (antiinflammatory drug target, deletion of microsomal mPGES-1 abrogates inflammation)
Names used: CPGES; mPGES; Prostaglandin E synthase

Kobayashi, T.; Nakatani, Y.; Tanioka, T.; Tsujimoto, M.; Nakajo, S.; Nakaya, K.; Murakami, M.; Kudo, I. Regulation of cytosolic prostaglandin E synthase by phosphorylation (2004), Biochem. J., 381, 59-69.
Organisms: Rattus norvegicus
Substrates and products: Prostaglandin H2 -> Prostaglandin E2
Activators (+): A23187; bradykinin; Hsp90 (maximal activity is achieved when the three components (cPGES, casein kinase II and Hsp90) are mixed at a molar proportion of 1:1:1); phosphorylation is crucial for the enzyme's function, phosphorylation by casein kinase II enhances cPGES activity 3fold
Inhibitors (-): 5,6-dichloro-1-beta-D-ribofuranosylbenzimidazole; dexamethasone (anti-inflammatory glucocorticoid); geldanamycin; SB-203580 (blocks the association of cPGES with casein kinase II and Hsp90, as well as cPGES phosphorylation)
KM: 0.0149 mM for prostaglandin H2 (cPGES plus casein kinase II plus Hsp90); 0.0357 mM for prostaglandin H2 (cPGES plus casein kinase II); 0.0666 mM for prostaglandin H2 (cPGES alone)
Specific activity: 2 µmol/min/mg (cPGES alone); 2.2 µmol/min/mg (cPGES plus casein kinase II); 2.5 µmol/min/mg (cPGES plus casein kinase II plus Hsp90)
Localisation: cytosol
Source tissue: fibroblast (3Y1 cell)
Variants: A151G (shows similar activity as the wild-type); S113A (fails to be activated by casein kinase II); S118A (fails to be activated by casein kinase II); Y14F (shows similar activity as the wild-type)
Cloning: expression in Escherichia coli
Names used: CPGES; Prostaglandin E synthase

Parent, J.; Fortier, M.A. Expression and contribution of three different isoforms of prostaglandin E synthase in the bovine endometrium (2005), Biol. Reprod., 73, 36-44.
Organisms: Bos taurus
Protein: PTGES3 (Q3ZBF7), PTGES2 (Q66LN0)
Substrates and products: Prostaglandin H2 -> Prostaglandin E2
Localisation: cytosol; microsome
Source tissue: heart; heart (faint expression levels); kidney; lung; endometrium, located in epithelial, glandular and stromal cells; muscle; muscle (faint expression levels); myometrium; myometrium (expressed to a lesser extent); ovary; spleen; spleen (expressed to a lesser extent); spleen (faint expression levels); testis; testis (expressed to a lesser extent)
Molecular weight: 16000 Da (SDS-PAGE); 23000 Da (SDS-PAGE); 32000 Da (SDS-PAGE)
Names used: CPGES; MPGES1; MPGES2; Prostaglandin E synthase

Waclawik, A.; Rivero-Muller, A.; Blitek, A.; Kaczmarek, M.M.; Brokken, L.J.; Watanabe, K.; Rahman, N.A.; Ziecik, A.J. Molecular cloning and spatiotemporal expression of prostaglandin F synthase and microsomal prostaglandin E synthase-1 in porcine endometrium (2006), Endocrinology, 147, 210-221.
Organisms: Sus scrofa
Protein: PTGES (Q2TJZ7)
Localisation: microsome
Source tissue: corpus luteum (highest abundance of the protein); embryo (intermediate abundance of the protein); kidney (intermediate abundance of the protein); lung (intermediate abundance of the protein); endometrium, mainly in luminal and glandular epithelium, higher levels of PGES-1 mRNA occur during pregnancy on days 10-11 when compared with days 12-17, intermediate levels of PGES-1 protein are observed on days 10-13, afterwards, PGES-1 mRNA and protein expression decrease, followed by an increase from days 18-19 or 22-23 of pregnancy, highest mRNA and protein levels are reached on days 24-25; myometrium (intermediate abundance of the protein); uterus
Molecular weight: 17300 Da (calculated from amino acid sequence)
Names used: PGE synthase-1; PGES-1; prostaglandin E synthase-1

Kudo, I.; Murakami, M. Prostaglandin E synthase, a terminal enzyme for prostaglandin E2 biosynthesis (2005), J. Biochem. Mol. Biol., 38, 633-638.
Organisms: Homo sapiens, Mus musculus, Rattus norvegicus
Substrates and products: Prostaglandin H2 -> Prostaglandin E2 [Mus musculus, Homo sapiens, Rattus norvegicus]
Cofactors: glutathione [Rattus norvegicus]
Activators (+): glutathione [Mus musculus]; IL-1 administration into the mouse cortex leads to elevated expression of cPGES and an increase in prostaglandin E2 [Mus musculus]; proinflammatory stimuli [Rattus norvegicus]; thiol reagents [Homo sapiens]
Inhibitors (-): anti-inflammatory glucocorticoids [Rattus norvegicus]
Localisation: cytosol [Mus musculus]; microsome (perinuclear) [Rattus norvegicus]; microsome (Golgi membrane-associated) [Homo sapiens]; cPGES is directly associated with and phosphorylated by casein kinase 2, cPGES, casein kinase 2 and Hsp90 form a stoichiometric complex of 1:1:1 immediately after cell activation, Hsp90 acts as an essential scaffold protein that brings cPGES and casein kinase 2 in proximity, thereby allowing their efficient functional interaction under physiological condition [Mus musculus]
Subunits: dimer (crystal structure) [Homo sapiens]; trimer (crystal structure) [Rattus norvegicus]
Application: drug development (the enzyme represents a novel target for anti-inflammatory and anti-cancer drugs) [Rattus norvegicus]; medicine (a considerable increase of mPGES-2 expression is observed in human colorectal cancer) [Homo sapiens]; medicine (mPGES-1 is involved in various types of pathology including inflammation, pain hyperalgesia, fever, and cancer) [Rattus norvegicus]
Names used: CPGES [Mus musculus]; mPGES-1 [Rattus norvegicus]; mPGES-2 [Homo sapiens]; PGES [Mus musculus, Homo sapiens, Rattus norvegicus]; Prostaglandin E synthase [Mus musculus, Homo sapiens, Rattus norvegicus]

Wang, X.; Su, Y.; Deb, K.; Raposo, M.; Morrow, J.D.; Reese, J.; Paria, B.C. Prostaglandin E2 is a product of induced prostaglandin-endoperoxide synthase 2 and microsomal-type prostaglandin E synthase at the implantation site of the hamster (2004), J. Biol. Chem., 279, 30579-30587.
Organisms: Mesocricetus auratus
Protein: Q6BCL2
Substrates and products: Prostaglandin H2 -> Prostaglandin E2
Source tissue: protein expression occurs in luminal epithelial and stromal cells around the implanting blastocyst on day 5 of pregnancy, with the progression of implantation to day 6, the protein is mainly expressed in the cells of the primary decidual zone; uterus
Names used: PGE2; Prostaglandin E synthase

Yamada, T.; Komoto, J.; Watanabe, K.; Ohmiya, Y.; Takusagawa, F. Crystal structure and possible catalytic mechanism of microsomal prostaglandin E synthase type 2 (mPGES-2) (2005), J. Mol. Biol., 348, 1163-1176.
Organisms: Macaca fascicularis
Protein: PTGES2 (Q9N0A4)
Reaction and mechanism: (5Z,13E)-(15S)-9alpha,11alpha-epidioxy-15-hydroxyprosta-5,13-dienoate = (5Z,13E)-(15S)-11alpha,15-dihydroxy-9-oxoprosta-5,13-dienoate (catalytic mechanism of mPGES-2, hydrogen bond-forming residues Y107, C113, C110, and F112 are involved, substrate binding and catalytic sites)
Natural substrates and products: Prostaglandin H2 -> Prostaglandin E2
Localisation: microsome
Subunits: dimer (crystal structure); structure-function analysis, overview
Crystal structure: purified recombinant His-tagged truncated mPGES-2, complexed with anti-inflammatory drug IMN, 10 mg/ml protein in 1.7 M ammonium sulfate, 0.1 M sodium acetate-HCl, pH 5.5, and 1.5 mM indomethacin, sitting drop vapour diffusion method, 3 days, 22°C, X-ray diffraction structure determinationand analysis at 2.6 A resolution, modeling; with an anti-inflammatory drug indomethacin, 2.6 A resolution
Cloning: expression in Escherichia coli; overexpression of truncated mPGES-2, comprising residues 1-87, with an extended His-tag in Escherichia coli strain BL21 by nickel affinity chromatography
Purification: recombinant His-tagged truncated mPGES-2 from Escherichia coli strain BL21 by nickel affinity chromatography
Names used: microsomal prostaglandin E synthase type 2; mPGES-2; prostaglandin E synthase type 2

Mehrotra, S.; Morimiya, A.; Agarwal, B.; Konger, R.; Badve, S. Microsomal prostaglandin E(2) synthase-1 in breast cancer: a potential target for therapy (2006), J. Pathol., 208, 356-363.
Organisms: Homo sapiens
Source tissue: breast (in normal breast the enzyme is seen in myoepithelial cells and in stromal fibroblasts and vascular smooth muscle, in breast disease, the enzyme is observed in epithelial cells adjacent to cancer, in scattered foci of fibrocystic disease, in ductal carcinoma in situ and in invasive cancers, in addition to myoepithelial cells); MCF-10A cell; MCF-7 cell; MDA-MB-231 cell; MDA-MB-468 cell (lowest protein expression); DU4475 cell, highest protein expression; Hs 578T cell; ZR-75-1 cell; SK-BR-3 cell (lowest protein expression); T-47D cell
Application: drug development (the enzyme is a potential target for therapy of breast cancer)
Names used: mPGES-1; prostaglandin E2 synthase-I

Pettersson, P.L.; Thoren, S.; Jakobsson, P.J. Human microsomal prostaglandin E synthase 1: a member of the MAPEG protein superfamily (2005), Methods Enzymol., 401, 147-161.
Organisms: Homo sapiens
Substrates and products: prostaglandin G2 -> 15-hydroperoxy-prostaglandin E2 (at pH 7.5, 2.5 mM glutathione and 10 microM substrate); Prostaglandin H2 -> Prostaglandin E2 (at pH 7.5, 2.5 mM glutathione and 10 microM substrate)
Activators (+): glutathione; proinflammatory cytokinin, induction of the enzyme
Inhibitors (-): glucocorticosteroids, down-regulation of the enzyme
KM: 0.16 mM for prostaglandin H2; 0.16 mM for prostaglandin G2
kcat: 50 s-1 for prostaglandin H2; 75 s-1 for prostaglandin G2
Specific activity: 100-200 µmol/min/mg (in the presence of 0.4 mM prostaglandin H2 or prostaglandin G2 and 2.5 mM glutatione); 510 µmol/min/mg (in the presence of 10 microM prostaglandin H2 or prostaglandin G2 and 2.5 mM glutatione)
Localisation: microsome
Source tissue: in patients with rheumatoid arthritis, the protein is overexpressed in synovial tissue, particularly by macrophages and fibroblasts in the synovial lining layer
Subunits: trimer (3 * ?, gradient centrifugation, density equilibrium centrifugation, gel filtration)
Molecular weight: 215000 Da (gradient centrifugation, density equilibrium centrifugation, gel filtration)
Cloning: expression in Escherichia coli
Application: drug development (the enzyme constitues an attractive drug target for treatment of inflammatory diseases)
Names used: MPGES1; prostaglandin E synthase 1

Meadows, J.W.; Pitzer, B.; Brockman, D.E.; Myatt, L. Differential localization of prostaglandin E synthase isoforms in human placental cell types (2004), Placenta, 25, 259-265.
Organisms: Homo sapiens
Localisation: cytosol; microsome
Source tissue: placenta (immunolocalized in extravillous trophoblasts and macrophages, in early gestation also in cytotrophoblasts and syncytiotrophoblasts); placenta (immunolocalized to the fibroblasts and macrophages in villous stroma, also in apoptotic early gestational syncytiotrophoblasts)
Names used: CPGES; mPGES; Prostaglandin E synthase

Lazarus, M.; Eguchi, N.; Matsumoto, S.; Nagata, N.; Yano, T.; Killian, G.J.; Urade, Y. Species-specific expression of microsomal prostaglandin E synthase-1 and cyclooxygenases in male monkey reproductive organs (2004), Prostaglandins Leukot. Essent. Fatty Acids, 71, 233-240.
Organisms: Macaca fascicularis, Oryctolagus cuniculus, Rattus norvegicus, Sus scrofa
Substrates and products: Prostaglandin H2 -> Prostaglandin E2 [Rattus norvegicus, Sus scrofa, Oryctolagus cuniculus, Macaca fascicularis]
Activators (+): glutathione [Rattus norvegicus, Sus scrofa, Oryctolagus cuniculus, Macaca fascicularis]
Localisation: nucleus [Macaca fascicularis]
Source tissue: caput epididymis (weak enzyme expression) [Rattus norvegicus, Sus scrofa]; cauda epididymis (weak enzyme expression) [Sus scrofa]; cauda epididymis (weak enzyme expression, in the tubular epithelial cells of the caput and cauda) [Rattus norvegicus]; epididymis (in the tubular epithelial cells of the caput and cauda) [Macaca fascicularis]; seminal vesicular gland [Macaca fascicularis]; prostate [Sus scrofa]; prostate (barely detectable) [Rattus norvegicus]; seminal vesicle (moderate enzyme expression) [Rattus norvegicus]; seminal vesicle (almost undetectable) [Sus scrofa]; testis [Sus scrofa, Oryctolagus cuniculus]; testis (spermatogonia, Sertoli cells and primary spermatocytes) [Macaca fascicularis]; testis (weak enzyme expression, Leydig cells, Sertoli cells, seminiferous tubules) [Rattus norvegicus]; vas deferens (in the epithelium from the proximal segment to the distal portion of the vas deferens and ampulla) [Macaca fascicularis]; vas deferens (strong enzyme expression, in the epithelium from the proximal segment to the distal portion of the vas deferens and ampulla) [Rattus norvegicus]; vas deferens (weak enzyme expression) [Sus scrofa]
Molecular weight: 17000 Da (SDS-PAGE) [Macaca fascicularis]
Names used: mPGES-1 [Rattus norvegicus, Sus scrofa, Oryctolagus cuniculus, Macaca fascicularis]; prostaglandin E synthase-1 [Rattus norvegicus, Sus scrofa, Oryctolagus cuniculus, Macaca fascicularis]

Kotnik, P.; Nielsen, J.; Kwon, T.H.; Krzisnik, C.; Fr?kiaer, J.; Nielsen, S. Altered expression of COX-1, COX-2, and mPGES in rats with nephrogenic and central diabetes insipidus (2005), Am. J. Physiol. Renal Physiol., 288, F1053-F1068.
Organisms: Rattus norvegicus
Protein: Wistar rats
Natural substrates and products: Prostaglandin H2 -> Prostaglandin E2
Specific activity: measurement of urinary prostaglandin E2
Localisation: membrane (associated)
Source tissue: kidney (mainly inner medulla, expression overview); the enzyme expression is altered in rats with nephrogenic and central diabetes insipidus, expression overview
Names used: membrane-associated PGE2 synthase; mPGES